Pathway: tRNA-queuosine biosynthesis
Organism: Burkholderia mallei (strain SAVP1)

Class: tRNA modification

Member: S-adenosylmethionine:tRNA ribosyltransferase-isomerase, gene queA (BMASAVP1_A0305), UniProt A1V0A3, EC 2.4.99.17
  7-aminomethyl-7-carbaguanosine(34) in tRNA + S-adenosyl-L-methionine = epoxyqueuosine(34) in tRNA + adenine + L-methionine + 2 H(+) [RHEA:32155]
  Location: Cytoplasm
  Function: Transfers and isomerizes the ribose moiety from AdoMet to the 7-aminomethyl group of 7-deazaguanine (preQ1-tRNA) to give epoxyqueuosine (oQ-tRNA).
  Evidence for the pathway: by sequence model
Member: NADPH-dependent 7-cyano-7-deazaguanine reductase, gene queF (BMASAVP1_A2767), UniProt A1V760, EC 1.7.1.13
  7-aminomethyl-7-carbaguanine + 2 NADP(+) = 7-cyano-7-carbaguanine + 2 NADPH + 3 H(+) [RHEA:13409]
  Location: Cytoplasm
  Evidence for the pathway: by sequence model
